chitin biosynthesis
Organism: Saccharomyces cerevisiae S288C
Type: Gene Ontology causal activity model
Gene products: CHS1, CHS2, CHS3

Activities in causal order:
1. chitin synthase activity, enabled by CHS1 [GO_REF:0000123]
   chitin + UDP-N-acetyl-alpha-D-glucosamine(2-) => chitin + UDP(3-) [GO_REF:0000123]
   occurs in: cytosol [GO_REF:0000123]
   part of: chitin biosynthetic process [GO_REF:0000123]
   provides input for step 2 (CHS2 chitin synthase activity) [GO_REF:0000123]; step 3 (CHS3 chitin synthase activity) [GO_REF:0000123]
2. chitin synthase activity, enabled by CHS2 [GO_REF:0000123]
   chitin + UDP-N-acetyl-alpha-D-glucosamine(2-) => chitin + UDP(3-) [GO_REF:0000123]
   occurs in: cytosol [GO_REF:0000123]
   part of: chitin biosynthetic process [GO_REF:0000123]
   provides input for step 1 (CHS1 chitin synthase activity) [GO_REF:0000123]; step 3 (CHS3 chitin synthase activity) [GO_REF:0000123]
3. chitin synthase activity, enabled by CHS3 [GO_REF:0000123]
   chitin + UDP-N-acetyl-alpha-D-glucosamine(2-) => chitin + UDP(3-) [GO_REF:0000123]
   occurs in: cytosol [GO_REF:0000123]
   part of: chitin biosynthetic process [GO_REF:0000123]
   provides input for step 1 (CHS1 chitin synthase activity) [GO_REF:0000123]; step 2 (CHS2 chitin synthase activity) [GO_REF:0000123]